A drug

## Properties
  Formula: C29H48N2O3S
  Exact mass: 504.3386
  Mol weight: 504.77

## Efficacy
  Antineoplastic, Smoothened receptor antagonist

## Targets
  SMO

## Pathways of the targets
  Hedgehog signaling pathway (hsa04340)
  Pathways in cancer (hsa05200)

## Class
  Antineoplastic
  DG01566  Hedgehog signaling inhibitor

This drug is Patidegib (USAN/INN).
KEGG drug D10324
Also called: Saridegib

## Classification
  Drug groups > Antineoplastic > DG01566  Hedgehog signaling inhibitor > DG01274  Patidegib
  Target-based classification of drugs > G Protein-coupled receptors > Frizzled / Smoothened family > Smoothened > SMO

## Comment
  Treatment of basal cell carcinoma
  Chemical structure group: DG01274

## Cross-references
  CAS: 1037210-93-7
  PubChem: 163312354
  ChEBI: 177425
